stage V sporulation protein AB
KEGG ortholog K06404
Symbol: spoVAB

## Genes in model organisms
* Bacillus subtilis subsp. subtilis 168: spoVAB
